Ankrah2021 - Genome scale metabolic model of Drosophila gut microbe Acetobacter fabarum (BioModels MODEL2002040002): Pentose phosphate pathway
Organism: Acetobacter fabarum
13 reactions and 13 genes.

reaction | equation | compartment | EC | gene rule | PMID
Beta-D-Glucose-6-phosphate NADP+ 1-oxoreductase | beta-D-Glucose 6-phosphate + NADP+ <-> 6-phospho-D-glucono-1,5-lactone + H+ + NADPH | cytoplasm | 1.1.1.49 | HK20_12270 | -
Glucose 6-phosphate dehydrogenase | D-Glucose 6-phosphate + NADP+ <-> 6-phospho-D-glucono-1,5-lactone + H+ + NADPH | cytoplasm | 1.1.1.49 | HK20_12270 | -
6-phosphogluconolactonase | 6-phospho-D-glucono-1,5-lactone + H2O -> 6-Phospho-D-gluconate + H+ | cytoplasm | 3.1.1.31 | HK20_02895 | -
Phosphogluconate dehydrogenase | 6-Phospho-D-gluconate + NADP+ -> CO2 + NADPH + D-Ribulose 5-phosphate | cytoplasm | 1.1.1.44 | HK20_02885 | -
Ribulose 5-phosphate 3-epimerase | D-Ribulose 5-phosphate <-> D-Xylulose 5-phosphate | cytoplasm | 5.1.3.1 | HK20_10610 | -
Transketolase | Glyceraldehyde 3-phosphate + Sedoheptulose 7-phosphate <-> alpha-D-Ribose 5-phosphate + D-Xylulose 5-phosphate | cytoplasm | 2.2.1.1 | fig|1670660.4.peg.3857 or HK20_02875 | -
Ribose-5-phosphate isomerase | alpha-D-Ribose 5-phosphate <-> D-Ribulose 5-phosphate | cytoplasm | 5.3.1.6 | HK20_02900 | -
Phosphopentomutase | alpha-D-Ribose 1-phosphate <-> alpha-D-Ribose 5-phosphate | cytoplasm | 5.4.2.2 | HK20_08095 | -
Transketolase | D-Fructose 6-phosphate + Glyceraldehyde 3-phosphate <-> D-Erythrose 4-phosphate + D-Xylulose 5-phosphate | cytoplasm | 2.2.1.1 | fig|1670660.4.peg.3857 or HK20_02875 | -
Transaldolase | Glyceraldehyde 3-phosphate + Sedoheptulose 7-phosphate <-> D-Erythrose 4-phosphate + D-Fructose 6-phosphate | cytoplasm | 2.2.1.2 | HK20_02880 | -
Glucose dehydrogenase (ubiquinone-8 as acceptor) (periplasm) | D-Glucose [periplasm] + H2O [periplasm] + Ubiquinone-8 [cytoplasm] -> D-Gluconate [periplasm] + H+ [periplasm] + Ubiquinol-8 [cytoplasm] | several | 1.1.5.2 | HK20_06360 or HK20_09665 | -
G15LACH | D-Glucono-1,5-lactone + H2O -> D-Gluconate + H+ | cytoplasm | 3.1.1.17 | HK20_09590 | -
Gluconokinase | ATP + D-Gluconate -> 6-Phospho-D-gluconate + ADP + H+ | cytoplasm | 2.7.1.12 | HK20_02905 | -